arsenic pentoxide
Oncorhynchus mykiss, Comparative Toxicogenomics Database, MeSH C042120

Arsenic pentoxide results in decreased activity of protein:
- G6PD (PMID 23363574)
